Reaction: H+ + NADPH + O2 + syn-Stemod-13(17)-ene <-> H2O + NADP+ + 6beta-Hydroxy-syn-stemod-13(17)-ene (SABIO-RK)

Oryza sativa: oryzalexin E synthase (EC 1.14.14.122), CYP76M6 (Q6Z5I7). Source: Characterization of CYP76M5-8 indicates metabolic plasticity within a plant biosynthetic gene cluster (PMID 22215681).
  - O2 + H+ + NADPH + syn-Stemod-13(17)-ene => NADP+ + H2O + 6beta-Hydroxy-syn-stemod-13(17)-ene